Curated chemical-gene interactions, Comparative Toxicogenomics Database
Organism: Chrysemys picta

Interactions in context:
- the compound binds to and results in increased activity of ESR1 protein (PMID 33049310)
- the compound binds to and results in increased activity of THRA protein (PMID 33049310)

Compound: Zearalenone (MeSH D015025)
